Reaction: R group 6 Coenzyme A homo sapiens (MNXM12840) = Rtotalcoa c (MNXM4801)
Not balanced or not checked.

The same reaction in each source database:
- BiGG: Rtotalcoa c = R group 6 Coenzyme A homo sapiens

Names: R total flux

Source identifiers: BiGG RTOT6
MetaNetX MNXR138810
